MNXR95282: Acn23acngalgbside intracellular transport

Reaction: Sialyl (2,3) sialyl (2,6) galactosylgloboside (homo sapiens) [side 1] = Sialyl (2,3) sialyl (2,6) galactosylgloboside (homo sapiens) [side 2]
Mass and charge balanced. Transport between compartments.
Compounds:
- Sialyl (2,3) sialyl (2,6) galactosylgloboside (homo sapiens) (MNXM9108; biggM:acn23acngalgbside_hs)

The same reaction in each source database:
- BiGG ACN23ACNGALGBSIDEte: Sialyl (2,3) sialyl (2,6) galactosylgloboside (homo sapiens) [extracellular] = Sialyl (2,3) sialyl (2,6) galactosylgloboside (homo sapiens) [cytosol]
- BiGG ACN23ACNGALGBSIDEtg (Acn23acngalgbside intracellular transport): Sialyl (2,3) sialyl (2,6) galactosylgloboside (homo sapiens) [Golgi] = Sialyl (2,3) sialyl (2,6) galactosylgloboside (homo sapiens) [cytosol]
- BiGG EX_acn23acngalgbside_hs_e (Sialyl (2,3) sialyl (2,6) galactosylgloboside (homo sapiens) exchange): Sialyl (2,3) sialyl (2,6) galactosylgloboside (homo sapiens) [model boundary] = Sialyl (2,3) sialyl (2,6) galactosylgloboside (homo sapiens) [extracellular]
